# protein DGCR6
KEGG ortholog K28488
Symbol: DGCR6, GDL

Genes in model organisms
Homo sapiens (human): DGCR6, DGCR6L
Drosophila melanogaster (fruit fly): gdl
Rattus norvegicus (rat): Dgcr6
